Text mining of the figure suggests these Homo sapiens genes: PC, PEPC, PLIN2, AGPAT1, TG, PLIN1

Caption: Experimentally supported and inferred factors of Drosophila triacylglycerol synthesis and mobilization at lipid storage droplets. Represented are lipogenic enzymes of the glycerol-3-phosphate pathway (blue), lipases (red), and modulatory LD-associated proteins of the Perilipin family (green). The predicted function of proteins marked by a question mark (?) is largely based on sequence homology to functionally characterized mammalian relatives. Note that sequence similarity does not necessarily justify evolutionary orthology. An asterisk (*) indicates that in vitro evidence supports the involvement of the Manduca sexta CG8552 ortholog MsTGL in storage fat mobilization from LDs. For more details on all aspects of the pathways see text. ATGL: adipose triglyceride lipase; FA-CoA: fatty acid CoA ester; HSL: hormone sensitive lipase; MG: monoacylglycerol; PC: phosphatidylcholine; PE: phosphatidylethanolamine; PG: phosphatidylglycerol; PI: phosphatidylinositol; PLIN1, 2: Perilipin1, 2; PS: phosphatidylserine; TGL: triglyceride lipase.
Paper: Lipid droplet-based storage fat metabolism in Drosophila. Ronald P. Kühnlein. J Lipid Res. 2012 Aug;53(8):1430-1436. PMC3540836, Fig. 1
Pathway figure: Experimentally supported and inferred factors of Drosophila triacylglycerol synthesis and mobilization at lipid storage droplets
